aflatoxin G2
Homo sapiens, Comparative Toxicogenomics Database, MeSH C029754

Interactions in context:
- [Aflatoxin B1 co-treated with aflatoxin B2 co-treated with aflatoxin G1 co-treated with aflatoxin G2] results in decreased expression of ATP8 mRNA (PMID 31904472)
- [Plant Extracts co-treated with Aflatoxin B1 co-treated with aflatoxin B2 co-treated with aflatoxin G1 co-treated with aflatoxin G2] results in increased expression of ATP8 mRNA (PMID 31904472)
- [Aflatoxin B1 co-treated with aflatoxin B2 co-treated with aflatoxin G1 co-treated with aflatoxin G2] results in decreased expression of COX1 mRNA (PMID 31904472)
- [Plant Extracts co-treated with Aflatoxin B1 co-treated with aflatoxin B2 co-treated with aflatoxin G1 co-treated with aflatoxin G2] results in decreased expression of COX1 mRNA (PMID 31904472)
- [Plant Extracts co-treated with Aflatoxin B1 co-treated with aflatoxin B2 co-treated with aflatoxin G1 co-treated with aflatoxin G2] results in increased expression of COX3 mRNA (PMID 31904472)
- [Aflatoxin B1 co-treated with aflatoxin B2 co-treated with aflatoxin G1 co-treated with aflatoxin G2] results in decreased expression of MRPL12 mRNA (PMID 31904472)
- [Plant Extracts co-treated with Aflatoxin B1 co-treated with aflatoxin B2 co-treated with aflatoxin G1 co-treated with aflatoxin G2] results in decreased expression of MRPL12 mRNA (PMID 31904472)
- [Aflatoxin B1 co-treated with aflatoxin B2 co-treated with aflatoxin G1 co-treated with aflatoxin G2] results in increased expression of ND3 mRNA (PMID 31904472)
- [Plant Extracts co-treated with Aflatoxin B1 co-treated with aflatoxin B2 co-treated with aflatoxin G1 co-treated with aflatoxin G2] results in increased expression of ND3 mRNA (PMID 31904472)
- [Aflatoxin B1 co-treated with aflatoxin B2 co-treated with aflatoxin G1 co-treated with aflatoxin G2] results in increased expression of ND4 mRNA (PMID 31904472)
- [Plant Extracts co-treated with Aflatoxin B1 co-treated with aflatoxin B2 co-treated with aflatoxin G1 co-treated with aflatoxin G2] results in increased expression of ND4 mRNA (PMID 31904472)
- [Aflatoxin B1 co-treated with aflatoxin B2 co-treated with aflatoxin G1 co-treated with aflatoxin G2] results in increased expression of ND4L mRNA (PMID 31904472)
- [Plant Extracts co-treated with Aflatoxin B1 co-treated with aflatoxin B2 co-treated with aflatoxin G1 co-treated with aflatoxin G2] results in increased expression of ND4L mRNA (PMID 31904472)
- [Aflatoxin B1 co-treated with aflatoxin B2 co-treated with aflatoxin G1 co-treated with aflatoxin G2] results in decreased expression of ND5 mRNA (PMID 31904472)
- [Plant Extracts co-treated with Aflatoxin B1 co-treated with aflatoxin B2 co-treated with aflatoxin G1 co-treated with aflatoxin G2] results in decreased expression of OSGIN1 mRNA (PMID 31904472)
- [Plant Extracts co-treated with Aflatoxin B1 co-treated with aflatoxin B2 co-treated with aflatoxin G1 co-treated with aflatoxin G2] results in decreased expression of RNR2 mRNA (PMID 31904472)
- [Plant Extracts co-treated with Aflatoxin B1 co-treated with aflatoxin B2 co-treated with aflatoxin G1 co-treated with aflatoxin G2] results in decreased expression of SRXN1 mRNA (PMID 31904472)
- [Aflatoxin B1 co-treated with aflatoxin B2 co-treated with aflatoxin G1 co-treated with aflatoxin G2] results in increased expression of TXNIP mRNA (PMID 31904472)
